MNXR105476: EC:2.3.1.86

Reaction: (8Z,11Z,14Z)-eicosatrienoyl-CoA + 4 CO2 + 2 NADP(+) + 2 CoA + 2 H2O = (6Z,9Z,12Z)-octadecatrienoyl-CoA + 2 malonyl-CoA + 4 H(+) + 2 O2 + 2 NADPH
Mass and charge balanced.
Compounds:
- (8Z,11Z,14Z)-eicosatrienoyl-CoA (MNXM1104037; chebi:74264), C41H64N7O17P3S, charge -4, SMILES CCCCC/C=C\C/C=C\C/C=C\CCCCCCC(=O)SCCNC(=O)CCNC(=O)[C@H](O)C(C)(C)COP(=O)([O-])OP(=O)([O-])OC[C@H]1O[C@@H](N2C=NC3=C2N=CN=C3N)[C@H](O)[C@@H]1OP(=O)([O-])[O-]
- CO2 (MNXM13; chebi:16526), CO2, charge 0, SMILES O=C=O
- NADP(+) (MNXM5; chebi:58349), C21H25N7O17P3, charge -3, SMILES NC(=O)C1=CC=C[N+]([C@@H]2O[C@H](COP(=O)([O-])OP(=O)([O-])OC[C@H]3O[C@@H](N4C=NC5=C4N=CN=C5N)[C@H](OP(=O)([O-])[O-])[C@@H]3O)[C@@H](O)[C@H]2O)=C1
- CoA (MNXM727276; chebi:57287), C21H32N7O16P3S, charge -4, SMILES CC(C)(COP(=O)([O-])OP(=O)([O-])OC[C@H]1O[C@@H](N2C=NC3=C2N=CN=C3N)[C@H](O)[C@@H]1OP(=O)([O-])[O-])[C@@H](O)C(=O)NCCC(=O)NCCS
- H2O (WATER; mnx:WATER), H2O, charge 0, SMILES [H]O[H]
- (6Z,9Z,12Z)-octadecatrienoyl-CoA (MNXM1104071; chebi:57363), C39H60N7O17P3S, charge -4, SMILES CCCCC/C=C\C/C=C\C/C=C\CCCCC(=O)SCCNC(=O)CCNC(=O)[C@H](O)C(C)(C)COP(=O)([O-])OP(=O)([O-])OC[C@H]1O[C@@H](N2C=NC3=C2N=CN=C3N)[C@H](O)[C@@H]1OP(=O)([O-])[O-]
- malonyl-CoA (MNXM1106093; chebi:57384), C24H33N7O19P3S, charge -5, SMILES CC(C)(COP(=O)([O-])OP(=O)([O-])OC[C@H]1O[C@@H](N2C=NC3=C2N=CN=C3N)[C@H](O)[C@@H]1OP(=O)([O-])[O-])[C@@H](O)C(=O)NCCC(=O)NCCSC(=O)CC(=O)[O-]
- H(+) (MNXM1; mnx:PROTON), H, charge 1, SMILES [H+]
- O2 (MNXM735438; chebi:15379), O2, charge 0, SMILES O=O
- NADPH (MNXM738702; chebi:57783), C21H26N7O17P3, charge -4, SMILES NC(=O)C1=CN([C@@H]2O[C@H](COP(=O)([O-])OP(=O)([O-])OC[C@H]3O[C@@H](N4C=NC5=C4N=CN=C5N)[C@H](OP(=O)([O-])[O-])[C@@H]3O)[C@@H](O)[C@H]2O)C=CC1
EC numbers: 2.3.1.86 (fatty-acyl-CoA synthase system)

The same reaction in each source database:
- BiGG r1466 (EC:2.3.1.86): 2 Coenzyme A + 2 H2O H2O + 2 Nicotinamide adenine dinucleotide phosphate + 4 CO2 CO2 + Dihomo-gamma-linolenyl coenzyme A = 4 H+ + 2 Nicotinamide adenine dinucleotide phosphate - reduced + 2 O2 O2 + Gamma-linolenoyl-CoA + 2 Malonyl CoA C24H33N7O19P3S
- VMH r1466: 2 O2 + 4 h + 2 Nicotinamide adenine dinucleotide phosphate - reduced + 2 Malonyl-CoA + gamma-linolenoyl-CoA(4-) => 2 Water + 2 Nicotinamide adenine dinucleotide phosphate + 4 Carbon dioxide + 2 Coenzyme A + dihomo-gamma-linolenyl coenzyme A
